KRIT1: innate immunity interactions
Curated in InnateDB. Organism: Homo sapiens.

- CCM2 interacts with KRIT1 (physical association). fluorescent resonance energy transfer, fibroblast, kidney, PMID 16037064; anti tag coimmunoprecipitation, kidney cell line, PMID 16037064
- Complex of 3 interactors (physical association). anti tag coimmunoprecipitation, kidney cell line, PMID 16037064